Category: Narcolepsy-Cataplexy Syndrome
Organism: Homo sapiens
Source: DisGeNet, disease

Members (16):
CHKB, CPT1B, CTSH, HCRT, HCRTR2, HLA-DQB1, HLA-DRB1, MOG, P2RY11, PENK, SOCS2, TAC1, TNFSF4, TRA, TRH, ZNF365